FGD1 protein (gene FGD1, UniProt A5D7I5, BMDBP02397)

Organism: Bos taurus
Type: enzyme
General function: Cell cycle control, cell division, chromosome partitioning

Associated metabolites
Zinc